CadR-PbrR regulon
Burkholderia pseudomallei K96243, RegPrecise 3

Biological process: Lead resistance; Cadmium resistance
Effector: Lead ion, (Pb2+); Cadmium, ion (Cd2+)
Regulator family: MerR
Regulator locus tag: BPSL3379
Regulog: CadR-PbrR - Burkholderia
Regulator type: Transcription factor
Regulation mode: activator
Size: 1 genes in 1 operons
Method: comparative genomics reconstruction; positions are relative to the first gene's start codon

Regulated operons:
Operon cadA
  Site: ACCTTGTAGTGACTACAAGGT at -57 (score 6.4)
  cadA (BPSL3378): Lead, cadmium, zinc and mercury transporting ATPase (EC 3.6.3.3)
